NKG7 (Homo sapiens): relations recorded in Comparative Toxicogenomics Database

NKG7 is affected by Delta(9)-tetrahydrocannabinol [PMID 32103029]; PhIP [PMID 20816883]; acetylsalicylic acid [PMID 15928584]; all-trans-retinoic acid [PMID 15498508, 33167477]; benzo[a]pyrene [PMID 27901495]; cisplatin [PMID 27594783]; diazinon [PMID 22964155]; diuron [PMID 35967413]; ionomycin [PMID 15477007]; nickel atom [PMID 24768652, 25583101]; paracetamol [PMID 26690555]; phorbol 13-acetate 12-myristate [PMID 15477007]; progesterone [PMID 18070364]; pyrrolidine dithiocarbamate [PMID 15477007]; tamibarotene [PMID 15498508]; valproic acid [PMID 29154799].